MNXR118992: reaction in the MetaNetX namespace

Reaction: (S)-coclaurine (MNXM1370976) + a reduced flavin (MNXM728238) + O2 (MNXM735438) = (S)-6-O-methylnorlaudanosoline (MNXM2340) + an oxidized flavin (MNXM729100) + H2O (WATER)
Not balanced or not checked.
Compounds:
- (S)-coclaurine (MNXM1370976; chebi:57581), C17H20NO3, charge 1, SMILES COC1=C(O)C=C2C(=C1)CC[NH2+][C@H]2CC1=CC=C(O)C=C1
- a reduced flavin (MNXM728238; chebi:62787), C12H11N4O2*, charge 0, SMILES [*]N1C2=CC(C)=C(C)C=C2NC2=C1NC(=O)NC2=O
- O2 (MNXM735438; chebi:15379), O2, charge 0, SMILES O=O
- (S)-6-O-methylnorlaudanosoline (MNXM2340; chebi:27460), C17H19NO4, charge 0, SMILES COC1=C(O)C=C2C(=C1)CCN[C@H]2CC1=CC(O)=C(O)C=C1
- an oxidized flavin (MNXM729100; chebi:60531), C12H8N4O2*, charge -1, SMILES [*]N1C2=CC(C)=C(C)C=C2N=C2C(=O)[N-]C(=O)N=C21
- H2O (WATER; mnx:WATER), H2O, charge 0, SMILES [H]O[H]
EC numbers: 1.14.14

The same reaction in each source database:
- MetaCyc RXN-14879: (S)-coclaurine + a reduced [NADPH-hemoprotein reductase] + dioxygen => (S)-6-O-methylnorlaudanosoline + an oxidized [NADPH-hemoprotein reductase] + H2O
